Benzene
Caenorhabditis elegans, Comparative Toxicogenomics Database, MeSH D001554

Effects on cell and tissue processes:
- Benzene affects meiotic chromosome separation (PMID 30763314)
